Curated chemical-gene interactions, Comparative Toxicogenomics Database
Organism: Rattus norvegicus

The compound results in decreased activity of protein:
- Gsr (PMID 4021732)

Compound: 2,4-dinitroimidazole-1-ethanol (MeSH C020169)
